Organism: Aliivibrio salmonicida (strain LFI1238) (Vibrio salmonicida (strain LFI1238))

Sub-pathway: D-alanine from L-alanine
Step 1 of 1: Alanine racemase, gene alr (VSAL_I0383), UniProt B6ELK6, EC 5.1.1.1
  L-alanine = D-alanine [RHEA:20249]
  Cofactors: pyridoxal 5'-phosphate
  Function: Catalyzes the interconversion of L-alanine and D-alanine. May also act on other amino acids.
  Evidence for the pathway: by sequence model

Pathway: D-alanine biosynthesis (amino-acid biosynthesis) in Aliivibrio salmonicida (strain LFI1238) (Vibrio salmonicida (strain LFI1238)).
